One subsystem of OptFlux repository model iMH805_775, a genome-scale metabolic model of Saccharomyces cerevisiae: 26 reactions.

- 4-Aminobutanal + H2O + NAD+ <=> 4-Aminobutanoate + 2 H+ + NADH in the mitochondrion. Aminobutyraldehyde dehydrogenase, mitochondrial (EC 1.2.1.3), no gene assigned.
- 4-Aminobutanal + H2O + NAD+ <=> 4-Aminobutanoate + 2 H+ + NADH in the mitochondrion. Aminobutyraldehyde dehydrogenase, mitochondrial (EC 1.2.1.3), no gene assigned.
- N-Acetylputrescine + H2O + O2 <=> Hydrogen peroxide + N4-Acetylaminobutanal + Ammonium in the cytoplasm. N-acetylputrescine: oxygen oxireductase (deaminating), no gene assigned.
- H2O + N4-Acetylaminobutanal + NAD+ <=> 4-Acetamidobutanoate + 2 H+ + NADH in the cytoplasm. N4-Acetylaminobutanal:NAD+ oxidoreductase, no gene assigned.
- 4-Acetamidobutanoate + H2O <=> 4-Aminobutanoate + Acetate in the cytoplasm. 4-acetamidobutyrate deacetylase, no gene assigned.
- Glycylpeptide + Tetradecanoyl-CoA (n-C14:0CoA) <=> CoA + N-Tetradecanoylglycylpeptide in the cytoplasm. glycylpeptide N-tetradecanoyltransferase (EC 2.3.1.97), no gene assigned.
- alpha-Aminopropiononitrile + 2 H2O <=> L-Alanine + Ammonium in the cytoplasm. nitrilase, no gene assigned.
- L-Alanine + Reduced glutathione <=> Cys-Gly + 5-L-Glutamyl-L-alanine in the cytoplasm. g-glutamyltransferase (EC 2.3.2.2), no gene assigned.
- alpha-Aminopropiononitrile + 2 H2O <=> L-Alanine + Ammonium in the cytoplasm. nitrilase, no gene assigned.
- alpha-Aminopropiononitrile + 2 H2O <=> L-Alanine + Ammonium in the cytoplasm. nitrilase, no gene assigned.
- gamma-Amino-gamma-cyanobutanoate + 2 H2O <=> L-Glutamate + Ammonium in the cytoplasm. nitrilase, no gene assigned.
- ATP + L-Cysteine + L-Glutamate <=> ADP + gamma-L-Glutamyl-L-cysteine + H+ + Phosphate in the cytoplasm. gamma-glutamylcysteine synthetase (EC 6.3.2.2), no gene assigned.
- ATP + gamma-L-Glutamyl-L-cysteine + Glycine <=> ADP + Reduced glutathione + H+ + Phosphate in the cytoplasm. glutathione synthetase (EC 6.3.2.3), no gene assigned.
- Oxidized glutathione + H+ + NADPH <=> 2 Reduced glutathione + NADP+ in the cytoplasm. glutathione oxidoreductase (EC 1.8.1.7), no gene assigned.
- 2 Reduced glutathione + Hydrogen peroxide <=> Oxidized glutathione + 2 H2O in the cytoplasm. glutathione peridoxase (EC 1.11.1.9), no gene assigned.
- Oxidized glutathione + H+ + NADPH <=> 2 Reduced glutathione + NADP+ in the cytoplasm. glutathione oxidoreductase (EC 1.8.1.7), no gene assigned.
- Oxidized glutathione + H+ + NADPH <=> 2 Reduced glutathione + NADP+ in the cytoplasm. glutathione oxidoreductase (EC 1.8.1.7), no gene assigned.
- Oxidized glutathione + H+ + NADPH <=> 2 Reduced glutathione + NADP+ in the cytoplasm. glutathione oxidoreductase (EC 1.8.1.7), no gene assigned.
- 2 Reduced glutathione + Hydrogen peroxide <=> Oxidized glutathione + 2 H2O in the cytoplasm. glutathione peridoxase (EC 1.11.1.15), no gene assigned.
- 2 Reduced glutathione + Hydrogen peroxide <=> Oxidized glutathione + 2 H2O in the cytoplasm. glutathione peridoxase, no gene assigned.
- 2 Reduced glutathione + Hydrogen peroxide <=> Oxidized glutathione + 2 H2O in the cytoplasm. glutathione peridoxase, no gene assigned.
- 2 Reduced glutathione + Hydrogen peroxide <=> Oxidized glutathione + 2 H2O in the cytoplasm. glutathione peridoxase (EC 1.11.1.9), no gene assigned.
- gamma-Amino-gamma-cyanobutanoate + 2 H2O <=> L-Glutamate + Ammonium in the cytoplasm. nitrilase, no gene assigned.
- gamma-Amino-gamma-cyanobutanoate + 2 H2O <=> L-Glutamate + Ammonium in the cytoplasm. nitrilase, no gene assigned.
- Acetyl-CoA + peptide <=> Nalpha-Acetylpeptide + CoA + H+ in the cytoplasm. Peptide alpha-N-acetyltransferase (EC 2.3.1.88), no gene assigned.
- Acetyl-CoA + peptide <=> Nalpha-Acetylpeptide + CoA + H+ in the cytoplasm. Peptide alpha-N-acetyltransferase, no gene assigned.

Subsystem: Other Amino Acid Metabolism